MNXR94798: Bicarbonate transport (Na/HCO3 1:2 cotransport)

Reaction: 2 hydrogencarbonate [side 1] + Na(+) [side 1] = 2 hydrogencarbonate [side 2] + Na(+) [side 2]
Mass and charge balanced. Transport between compartments.
Compounds:
- hydrogencarbonate (MNXM1094693; chebi:17544), CHO3, charge -1, SMILES [H]OC(=O)[O-]
- Na(+) (MNXM27; chebi:29101), Na, charge 1, SMILES [Na+]

The same reaction in each source database:
- BiGG 2HCO3_NAt (Bicarbonate transport (Na/HCO3 1:2 cotransport)): 2 Bicarbonate [cytosol] + Sodium [cytosol] = Sodium [extracellular] + 2 Bicarbonate [extracellular]
- Rhea 72215: 2 hydrogencarbonate(out) + Na(+)(out) = 2 hydrogencarbonate(in) + Na(+)(in)
- VMH 2HCO3_NAt: 2 Bicarbonate [extracellular] + Sodium [extracellular] => 2 Bicarbonate [cytosol] + Sodium [cytosol]
